Molecular Markers to Predict Prognosis and Treatment Response in Uterine Cervical Cancer
Molecular Markers to Predict Prognosis and Treatment Response in Uterine Cervical Cancer. Maximilian Fleischmann, et al. Cancers (Basel). 2021 Nov;13(22):5748. PMC8616420, F3

Exemplary illustration of dysregulated signaling pathways and their interactions in cervical cancer. The schematic shows the nexus of dysregulated, activated or discontinued signaling pathways related to PLK3. Upon activation by DNA damage, hypoxic or oxidative stress PLK3 is activated and impacts on apoptosis, cell cycle progression, proliferation and survival. Details are given in the text. Abbreviations: Casp8: caspase 8, Casp3: caspase 3; Chk2: checkpoint kinase 2 FADD: Fas-associated protein with death domain; HIF1a: hypoxia-inducible factor 1-alpha; PARP: poly (ADP-ribose) polymerase; PLK3: polo-like kinase 3, PTEN: phosphatase and tensin homolog; VEGF: vascular endothelial growth factor. Adapted from “FAS Activation Pathway Initiates Cancer Cell Apoptosis” and “Novel Pharmacotherapies for Diabetic Macular Edema (DME)”, by BioRender.com (accessed on 2021). Retrieved from https://app.biorender.com/biorender-templates (accessed on October 2021).

Automatic matches of the figure's words to Homo sapiens gene names (unchecked): FAS, FADD, CASP8, CASP3, PLK3, PTEN, HIF1A, MTOR
